Diflubenzuron
Anopheles quadrimaculatus, Comparative Toxicogenomics Database, MeSH D004132

Diflubenzuron results in increased expression of mRNA:
- CHS1 (PMID 16935220)
